PDXK (pyridoxal (pyridoxine, vitamin B6) kinase)
Signalling relations curated in SPIKE. Organism: Homo sapiens.

Interacts with: PRKAB1 (Y2H) [PMID 17145710, 17353931]; YWHAZ [PMID 15161933]; IKBKE (Y2H) [PMID 17145710, 17353931]